Arginine ADP-riboxanation of CASP7 by by C.violaceum CopC blocks CASP7 activity and apoptosis (Human)
Organism: Homo sapiens, Chromobacterium violaceum ATCC 12472
Type: Gene Ontology causal activity model
Gene products: CALM1, CASP7, copC

Activities in causal order:
1. calmodulin binding, enabled by copC [PMID 35338844, PMID 35446120]
   input: CALM1 [PMID 35338844, PMID 35446120]
   occurs in: host cell cytoplasm [GO_REF:0000024]
   part of: symbiont-mediated perturbation of host programmed cell death [PMID 35338844]
   directly positively regulates (+) step 2 (copC ADP-riboxanase-[protein] activity) [PMID 35338844, PMID 35446120]

2. ADP-riboxanase-[protein] activity, enabled by copC [PMID 35338844, PMID 35446120]
   input: CASP7 [PMID 35338844, PMID 35446120]
   occurs in: host cell cytoplasm [GO_REF:0000024]
   part of: symbiont-mediated perturbation of host programmed cell death [PMID 35446120]
   directly negatively regulates (-) step 3 (CASP7 cysteine-type endopeptidase activity) [PMID 35338844, PMID 35446120]

3. cysteine-type endopeptidase activity, enabled by CASP7 [PMID 16916640]
   occurs in: cytosol [PMID 17167422]
   part of: execution phase of apoptosis [PMID 16916640]